Pathway: menaquinone biosynthesis
Organism: Natronomonas pharaonis (strain ATCC 35678 / DSM 2160 / CIP 103997 / JCM 8858 / NBRC 14720 / NCIMB 2260 / Gabara) (Halobacterium pharaonis)

Class: Quinol/quinone metabolism

Member: 2-succinyl-5-enolpyruvyl-6-hydroxy-3-cyclohexene-1-carboxylate synthase, gene menD (NP_2726A), UniProt Q3IQZ0, EC 2.2.1.9
  isochorismate + 2-oxoglutarate + H(+) = 5-enolpyruvoyl-6-hydroxy-2-succinyl-cyclohex-3-ene-1-carboxylate + CO2 [RHEA:25593]
  Cofactors: Mg(2+), Mn(2+), thiamine diphosphate
  Function: Catalyzes the thiamine diphosphate-dependent decarboxylation of 2-oxoglutarate and the subsequent addition of the resulting succinic semialdehyde-thiamine pyrophosphate anion to isochorismate to yield 2-succinyl-5-enolpyruvyl-6-hydroxy-3-cyclohexene-1-carboxylate (SEPHCHC).
  Evidence for the pathway: by sequence model
